SLBP Dependent Processing of Replication-Dependent Histone Pre-mRNAs

Organism: Homo sapiens
Source: Reactome R-HSA-77588; GO: mRNA 3'-end processing by stem-loop binding and cleavage (GO:0006398)

Parent pathway: Processing of Capped Intronless Pre-mRNA

There are two well-documented trans-acting factors required for histone pre-mRNA processing. These are:
1 Stem-loop binding protein (SLBP), also termed hairpin binding protein (HBP). This 32 kDa protein is likely the first protein that binds to the histone pre-mRNA as it is being transcribed.
The U7 snRNP. This particle contains the U7 snRNA, the smallest of the snRNAs which varies from 57-70 nts long depending on the species. The 5' end of U7 snRNA binds to a sequence 3' of the stemloop, termed the histone downstream element (HDE). There are a number of proteins found in the U7 snRNP. There are 7 Sm proteins, as are present in the spliceosomal snRNP. Five of these proteins are the same as ones found in the spliceosomal snRNPs and there are 2, Lsm10 and Lsm11 that are unique to U7 snRNP.
A third protein joins the U7 snRNP, ZFP100, a large zinc finger protein. ZFP100 interacts with SLBP bound to the histone pre-mRNA and with Lsm11 and likely plays a critical role in recruiting U7 snRNP to the histone pre-mRNA.
It should be noted that there must be other trans-acting factors, including the factor that catalyzes the cleavage reaction. The cleavage occurs in the presence of EDTA as does the cleavage reaction in polyadenylation, it is likely that this reaction is catalyzed by a protein. There may well be additional proteins associated with U7 snRNP, and since under some conditions in vitro processing occurs in the absence of SLBP, it is possible that all of the other factors required for processing are associated with the active form of U7 snRNP.
PMID: 2017161, 8479907

Steps in order:

1. Binding of SLBP to Replication-Dependent Histone Pre-mRNA
The 32 kDa stem-loop binding protein (SLBP), also termed hairpin binding protein (HBP) is likely the first protein that binds to the histone pre-mRNA as it is being transcribed.
Reaction: Capped Intronless Histone pre-mRNA:CBC complex + SLBP -> Capped Intronless Histone pre-mRNA:CBP80:CBP20:SLBP
Compartment: nucleoplasm
Where:
  Capped Intronless Histone pre-mRNA:CBC complex = complex of Intronless Histone pre-mRNA, Cap Binding Complex (CBC)
  Cap Binding Complex (CBC) = complex of NCBP2, NCBP1
  Capped Intronless Histone pre-mRNA:CBP80:CBP20:SLBP = complex of Capped Intronless Histone pre-mRNA:CBC complex, SLBP
PMID: 8957003, 9049306, 10207079
Follows, from another pathway: Recognition and binding of the mRNA cap by the cap-binding complex (in mRNA Capping)
Leads to: step 2

2. Recruitment of U7 snRNP:ZFP100 complex to the SLBP Bound Pre-mRNA
The U7 snRNP. This particle contains the U7 snRNA, the smallest of the snRNAs which varies from 57-70 nts long depending on the species. The 5’ end of U7 snRNA binds to a sequence 3’ of the stemloop, termed the histone downstream element (HDE). There are a number of proteins found in the U7 snRNP. There are 7 Sm proteins, as are present in the spliceosomal snRNP. Five of these proteins are the same as ones found in the spliceosomal snRNPs and there are 2, Lsm10 and Lsm11 that are unique to U7 snRNP. A third protein joins the U7 snRNP, ZFP100, a large zinc finger protein. ZFP100 interacts with SLBP bound to the histone pre-mRNA and with Lsm11 and likely plays a critical role in recruiting U7 snRNP to the histone pre-mRNA.
Reaction: Capped Intronless Histone pre-mRNA:CBP80:CBP20:SLBP + U7 snRNP:ZNF473 -> Capped Intronless Histone pre-mRNA:CBP80:CBP20:SLBP:ZFP100 Complex
Compartment: nucleoplasm
Where:
  U7 snRNP:ZNF473 = complex of U7 snRNP-specific Sm core complex, ZNF473
  U7 snRNP-specific Sm core complex = complex of LSM10, SNRPB, SNRPE, SNRPG, LSM11, SNRPD3, SNRPF, U7 snRNA
  Capped Intronless Histone pre-mRNA:CBP80:CBP20:SLBP:ZFP100 Complex = complex of Capped Intronless Histone pre-mRNA:CBP80:CBP20:SLBP, U7 snRNP:ZNF473
PMID: 3022153
Leads to: step 3

3. Cleavage of the 3'-end of Replication Dependent Histone Pre-mRNA
Processing is initiated once the SLBP (bound to the stem loop) and the U7 snRNP (bound to the HDE) are both loaded onto the pre-mRNA. The pre-mRNA HDE makes base-pairing contacts with the 5”² end of U7 snRNA. Binding of the U7 snRNP to the pre-mRNA is stabilized by interactions between a U7 snRNP protein, hZFP100 and SLBP. It should be noted that there must be other trans-acting factors, including the factor that catalyzes the cleavage reaction, which have yet to be defined. The cleavage occurs in the presence of EDTA as does the cleavage reaction in polyadenylation, it is likely that this reaction is catalyzed by a protein. There may well be additional proteins associated with the U7 snRNP, and since in some conditions in vitro processing occurs in the absence of SLBP, it is possible that all the other factors required for processing are associated with the active form of the U7 snRNP.
Reaction: Capped Intronless Histone pre-mRNA:CBP80:CBP20:SLBP:ZFP100 Complex -> Mature Intronless transcript derived Histone mRNA:SLBP:CBP80:CBP20 + U7 snRNP:ZNF473
Compartment: nucleoplasm
Where:
  Mature Intronless transcript derived Histone mRNA:SLBP:CBP80:CBP20 = complex of Mature Intronless transcript derived Histone mRNA, SLBP, NCBP2, NCBP1
PMID: 8479907
Leads on, in another pathway, to: Docking of Mature Replication Dependent Histone mRNA with the NPC (in Transport of the SLBP Dependant Mature mRNA)

Members (11): LSM10, LSM11, NCBP1, NCBP2, SLBP, SNRPB, SNRPD3, SNRPE, SNRPF, SNRPG, ZNF473